Organism: Aspergillus clavatus (strain ATCC 1007 / CBS 513.65 / DSM 816 / NCTC 3887 / NRRL 1 / QM 1276 / 107)

Member: Probable beta-glucosidase A, gene bglA, UniProt A1CR85, EC 3.2.1.21
  Hydrolysis of terminal, non-reducing beta-D-glucosyl residues with release of beta-D-glucose.
  Location: Secreted
Member: Probable beta-glucosidase E, gene bglE, UniProt A1CMH6, EC 3.2.1.21
  Hydrolysis of terminal, non-reducing beta-D-glucosyl residues with release of beta-D-glucose.
  Location: Cell membrane; Single-pass type II membrane protein
  Function: Beta-glucosidases are one of a number of cellulolytic enzymes involved in the degradation of cellulosic biomass. Catalyzes the last step releasing glucose from the inhibitory cellobiose (By similarity).
Member: Probable beta-glucosidase H, gene bglH, UniProt A1CUR8, EC 3.2.1.21
  Hydrolysis of terminal, non-reducing beta-D-glucosyl residues with release of beta-D-glucose.
  Location: Secreted
  Function: Beta-glucosidases are one of a number of cellulolytic enzymes involved in the degradation of cellulosic biomass. Catalyzes the last step releasing glucose from the inhibitory cellobiose (By similarity).
Member: Probable beta-glucosidase I, gene bglI, UniProt A1CA51, EC 3.2.1.21
  Hydrolysis of terminal, non-reducing beta-D-glucosyl residues with release of beta-D-glucose.
  Location: Secreted
Member: Probable beta-glucosidase btgE, gene btgE, UniProt A1C499, EC 3.2.1.21
  Hydrolysis of terminal, non-reducing beta-D-glucosyl residues with release of beta-D-glucose.
  Location: Secreted, cell wall

Pathway: cellulose degradation (glycan metabolism) in Aspergillus clavatus (strain ATCC 1007 / CBS 513.65 / DSM 816 / NCTC 3887 / NRRL 1 / QM 1276 / 107).
